Ligand: MELK-TI
Type: synthetic organic

Targets:
- calcium/calmodulin-dependent protein kinase II delta subunit [CAMK2D] (inhibitor, inhibition; pIC50 6.1; human; PMID 25589925)
- fms related receptor tyrosine kinase 3 [FLT3] (inhibitor, inhibition; pIC50 7.7; human; PMID 25589925)
- MAPK interacting serine/threonine kinase 2 [MKNK2] (inhibitor, inhibition; pIC50 6.1; human; PMID 25589925)
- maternal embryonic leucine zipper kinase [MELK] (inhibitor, inhibition; pIC50 7.6; human; PMID 25589925)